Pathway figure: Nanocarriers as a Tool for the Treatment of Colorectal Cancer
Paper: Nanocarriers as a Tool for the Treatment of Colorectal Cancer. Ana Luiza C. de S. L. Oliveira, et al. Pharmaceutics. 2021 Aug;13(8):1321. PMC8399070, F1
Automatic matches of the figure's words to Homo sapiens gene names (unchecked): FADD, FAS, BID, BAX
Automatic matches of the figure's words to Mus musculus gene names (unchecked): Fadd, Fas, Bid, Bax

Caption: Pathways of apoptosis. Apoptosis can occur through two pathways: The extrinsic or the intrinsic pathway. The extrinsic pathway begins with the binding of extracellular ligands to death-promoting receptors, through the Fas-associated death domain adapter protein (FADD), then recruits procaspase-8, which in turn activates caspase-8. The intrinsic (or mitochondrial) pathway is regulated by a series of specific death-promoting molecules released from the mitochondria. Members of the pro- and antiapoptotic BCL-2 family compete on the surface of the mitochondria to control the release of cytochrome c. The released cytochrome c is associated with Apoptotic protease activating factor-1 (Apaf-1) and procaspase-9, which activate caspase-9. The two pathways share a common end point at the level of caspase-3 activation. The interaction between these pathways occurs through the Bid cleavage triggered by caspase-8. Bid’s interaction with Bax or Bak in the outer mitochondrial membrane results in the release of cytochrome c. The antiapoptotic BCL-2 family can prevent such a release by direct interaction with Bax and/or Bak.
